A compound

[Properties]
- Formula: C26H34O11
- Exact mass: 522.2101
- Mol weight: 522.54

[Classification]
- Dietary phytochemicals [br08012.html] > Other phytochemicals

Name of this compound: Lariciresinol 4-O-beta-D-glucoside
KEGG compound C22605

[Cross-references]
- PubChem: 497619964
